protocatechuate degradation II (ortho-cleavage pathway)

Source: MetaCyc pathway diagram

Processes:
1. O2 + protocatechuate => 2 H+ + 3-carboxy-cis,cis-muconate
   catalysed by: protocatechuate 3,4-dioxygenase type II (protocatechuate 3,4-dioxygenase type II β subunit, protocatechuate 3,4-dioxygenase type II α subunit); P3,4O (PcaH, PcaG) (needs or is activated by Fe3+) (inhibited by iodide, chloride, fluoride, acetate)
2. H+ + 3-carboxy-cis,cis-muconate => (2-carboxy-2,5-dihydro-5-oxofuran-2-yl)-acetate
   catalysed by: 3-carboxymuconate lactonizing enzyme type 2; PcaB (inhibited by potassium chloride, Ni2+, Co2+, Cu2+)
3. (2-carboxy-2,5-dihydro-5-oxofuran-2-yl)-acetate + H+ => (4,5-dihydro-5-oxofuran-2-yl)-acetate + CO2
   catalysed by: PcaC
4. (4,5-dihydro-5-oxofuran-2-yl)-acetate + H2O => H+ + 3-oxoadipate
   catalysed by: PcaD

Identifier: PROTOCATECHUATE-ORTHO-CLEAVAGE-PWY
